DUMP biosynthesis in Renibacterium salmoninarum (strain ATCC 33209 / DSM 20767 / JCM 11484 / NBRC 15589 / NCIMB 2235)

Class: Pyrimidine metabolism

Sub-pathway: dUMP from dCTP
Step 1 of 1: dCTP deaminase, dUMP-forming, gene dcd (RSal33209_2214), UniProt A9WT08, EC 3.5.4.30
  dCTP + 2 H2O = dUMP + NH4(+) + diphosphate [RHEA:19205]
  Evidence for the pathway: by sequence model
